B4gat1 (MGI:MGI:1919680)
Organism: Mus musculus
Type: Gene Ontology causal activity model

Annotated activities:
- B4gat1 acts causally upstream of or within glycoprotein biosynthetic process (occurs in brain venous system; input Dag1) [mutant phenotype: PMID 23217742]
- B4gat1 acts causally upstream of or within axon guidance (occurs in parasympathetic nerve) [mutant phenotype: PMID 23217742]